DTTP biosynthesis in Wolbachia pipientis wMel

Class: Pyrimidine metabolism

Member: Flavin-dependent thymidylate synthase, gene thyX (WD_1198), UniProt Q73FX5, EC 2.1.1.148
  dUMP + (6R)-5,10-methylene-5,6,7,8-tetrahydrofolate + NADPH + H(+) = dTMP + (6S)-5,6,7,8-tetrahydrofolate + NADP(+) [RHEA:29043]
  Cofactors: FAD
  Function: Catalyzes the reductive methylation of 2'-deoxyuridine-5'-monophosphate (dUMP) to 2'-deoxythymidine-5'-monophosphate (dTMP) while utilizing 5,10-methylenetetrahydrofolate (mTHF) as the methyl donor, and NADPH and FADH(2) as the reductant.
  Evidence for the pathway: by sequence model
